The Beauvericin (Beauvericin) Family (TC 1.D.12)
================================================

Transporter Classification Database family. Class 1: Channels/Pores; subclass 1.D: Non-Ribosomally Synthesized Channels.

Beauvericin is a cyclic hexadepsipeptide consisting of an alternating sequence of 3 D-α hydroxy-iso-valeryl and 3 N-methylphenylalanyl residues. It was originally isolated from Beauveria bassiana but has been detected in various fungal species including Fusarium spp. Beauvericin has antibiotic, insecticidal, apoptotic and cholesterol acyltransferase inhibiting activities.

Beauvericin is a cation-selective ionophore, transporting Na+, K+ and Ca2+. Activity has been demonstrated in liposomes and in myocytes and is blocked by La3+. Beauvericin (BEA) is a mycotoxin produced by many species of fungus Fusarium. BEA is a natural contaminant of cereals and cereals based products and possesses a wide variety of biological properties (Mallebrera et al. 2018). The mechanism of action is due to its ionophoric activity, that increases ion permeability in biological membranes. As a consequence, BEA causes cytotoxicity in several cell lines and can produce oxidative stress. Moreover, BEA is genotoxic (produces DNA fragmentation, chromosomal aberrations and micronucleus) and causes apoptosis with the involvement of the mitochondrial pathway. However, several antioxidant mechanisms protect cells against oxidative stress produced by BEA (Mallebrera et al. 2018).

The reaction catalyzed by beauvericin is:

cation (in) cation (out)